Grb2 events in EGFR signaling
Signed pathway graph from Reactome. Organism: Homo sapiens.

- GTP activates or gives rise to (+) p21 RAS:GTP; GDP
- p21 RAS:GDP activates or gives rise to (+) p21 RAS:GTP; GDP
- GRB2:SOS is a complex of UniProt:P62993-1 GRB2, SOS1
- GRB2:SOS-EGF-Phospho-EGFR dimer is a complex of GRB2:SOS, EGF:Phospho-EGFR (Y992, Y1068, Y1086, Y1148, Y1173) dimer
- GRB2:SOS-EGF-Phospho-EGFR dimer activates or gives rise to (+) GDP

Genes (3): EGF, GRB2, SOS1